Sphingomyelins
Naja atra, Comparative Toxicogenomics Database, MeSH D013109

Effects on cell and tissue processes:
- Cholesterol inhibits the reaction [Sphingomyelins results in decreased phospholipase A2 activity] (PMID 22581333)
- Quercetin inhibits the reaction [Sphingomyelins results in decreased phospholipase A2 activity] (PMID 22581333)
- Sphingomyelins results in decreased phospholipase A2 activity (PMID 22581333)
